Pathway figure: Therapeutic progress and challenges for triple negative breast cancer: targeted therapy and immunotherapy
Paper: Therapeutic progress and challenges for triple negative breast cancer: targeted therapy and immunotherapy. Ruoning Yang, et al. Mol Biomed. 2022 Dec;3:8. PMC8894518, F3
Possible Homo sapiens genes, matched automatically to the figure's text: DLL3, DLL1, DLL4, JAG2, JAG1, NOTCH1, NOTCH2, NOTCH4, NOTCH3, AR, CTNNB1, APC, GSK3B, TGFBI, SMAD2, SMAD3, SMAD4

Caption: Partial Signaling pathways and potential targets for the treatment of TNBC. PARP is a DNA repair enzyme, which can promote the repair of single strand DNA breaks. PARP inhibitors can suppress DNA repair resulting in cytotoxicity. Notch receptors (Notch 1–4) on the surface of one cell bind to ligands ( Dll 1, 3, 4, and JAG 1, 2), thus activate Notching pathways. The Notch ligand–receptor complex is hydrolyzed by the ADAM17/TACE metalloprotease and γ-secretase in turn, releasing the intracellular domain of Notch into the nucleus. AR bind to endogenous androgens, and then form a homodimer. Before homodimer, AR is bound to HSP. Subsequently, the homodimer moves into to the nucleus and activates target gene transcription, regulating cell proliferation. ADCs consist of a highly efficient cytotoxic payload, an antibody and a linker connecting the former two components. ADC binds to target antigens on tumor cell surface and then enter the target cell via receptor-mediated endocytosis. After entering the cell, ADCs are degraded by lysosomes, in which the linker cleaves, leading to the release of payloads into cytoplasm. When the Wnt signaling is on, Wnt/β-catenin signaling pathway is activated from the combination of lipid-modified Wnts and the receptor complex which is composed of Fzds and LRP5/6. Dvl inhibit the destruction complex, inhibiting the β-catenin proteasomal degradation. therefore, the β-catenin enter into the nucleus. After entering into the nucleus, β-catenin binds to T cell factor and LEF families and regulates Wnt target gene expression. When Wnt ligands are absent in the cytoplasm, β-catenin is sequestered by the destruction complex (APC, GSK-3β and CK1α), and then phosphorylated by CK1α and GSK-3β in turn. TGF-β is excreted by cells and then successively binds to TβRII and TβRI on the surface of cell. During this process, two TβRI and two TβRII molecules form a heterotetrametric complex, further causing the phosphorylation and activation of TβRI. After that, the activated complex phosphorylates Smad2 and Smad3 in sequence, which bind to SMAD4 to form SMAD trimer complex. Finally, the complex translocates into nuclei and promotes target gene transcription
